Caption: Illustration of key components involved in phosphorus starvation metabolic pathway in barley. Plant hormones and phosphorus transporters, acting as sensors and messengers, quickly responded to the changes of external phosphorus levels. The synthesis of strigolactones and cytokinin suppressed shoot branching and the Pi starvation response, respectively. Expression of phosphorus transporters were regulated by SUMO E3 ligase SIZ1, which also positively regulated the response of Pi deficiency through the MYB transcription factor PHL/PHR and SPX1. Phloem-mobile sucrose and ethylene could regulate the changes of root system architecture (RSA). In the cells of leaves, experiments were performed at physiological and molecular levels. Anthocyanin synthesis (①) was conducted after the shikimate pathway and Pi was released at the same time. Phospholipids (③) were degraded into Pi and replaced by glycolipids and sulfolipids. Molecules (②, ④, and ⑤) containing phosphorus were also degraded into Pi. In the root cells, organic acids (⑥ and ⑦) and enzymes including acid phosphates and RNase were produced and excreted into rhizospheres to solubilize compounds containing phosphorus. Phosphoenolpyruvate (⑧) was catalyzed into pyruvate and Pi by kinase. Pi and other metabolites were transported from roots to shoots through the xylem (green arrows), while sucrose and ethylene were conveyed from shoots to roots by the phloem in red arrows, which also indicate that transportation was conducted from roots to rhizospheres. Black arrows and red terminated lines represent positive regulation and suppressed expression, respectively. Key genes, transcription factors and Pi are marked in red font. The yellow and dark cyan boxes represent metabolites and responses of Pi deficiency, respectively. The red box shows the condition of the external environment. The dotted box represents the plant hormones. The words with green background express the tissues of plant and rhizosphere. Words with yellow background represent xylem and phloem. The yellow ovals show the cells in the roots and leaves. In the cell, the green oval represents the chloroplast. The purple oval represents the vacuole. The pink oval represents the mitochondria. The light cyan oval represents the endoplasmic reticulum. The yellow words with black background represent the organelles and cytoplast. The words with black font express metabolic intermediates and organic phosphorus except RPPP, shikimate pathway, glycolysis and the TCA cycle. SL, Strigolactone; CK, Cytokinins; Pi, Inorganic phosphorus; SPX1/3, Transcription factors of SPX family; PHL/PHR, MYB-type transcription factors; SIZ1, SUMO E3 ligase; PT1/PHO1, Phosphorus transporters; RPPP, Reductive pentose phosphate pathway; RUBP, Ribulose 1,5-bisphosphate carboxylase/oxygenase; ATP, Adenosine triphosphate; ADP, Adenosine diphosphate; PL, Phospholipid; DAG, Diacylglycerol; PPi, Inorganic pyrophosphate; PEP, Phosphoenolpyruvate; TCA cycle, Tricarboxylic acid cycle.
Paper: Molecular Mechanisms of Acclimatization to Phosphorus Starvation and Recovery Underlying Full-Length Transcriptome Profiling in Barley (Hordeum vulgare L.). Panrong Ren, et al. Front Plant Sci. 2018;9:500. PMC5915550, Figure 6
Pathway figure: Illustration of key components involved in phosphorus starvation metabolic pathway in barley
